Organism: Helicobacter hepaticus (strain ATCC 51449 / 3B1)

Sub-pathway: N-acetyl-alpha-D-glucosamine 1-phosphate from alpha-D-glucosamine 6-phosphate (route II)
Step 2 of 2: Bifunctional protein GlmU, gene glmU (HH_0691), UniProt Q7VIB6, EC 2.7.7.23, 2.3.1.157
  alpha-D-glucosamine 1-phosphate + acetyl-CoA = N-acetyl-alpha-D-glucosamine 1-phosphate + CoA + H(+) [RHEA:13725]
  N-acetyl-alpha-D-glucosamine 1-phosphate + UTP + H(+) = UDP-N-acetyl-alpha-D-glucosamine + diphosphate [RHEA:13509]
  Cofactors: Mg(2+)
  Location: Cytoplasm
  Function: Catalyzes the last two sequential reactions in the de novo biosynthetic pathway for UDP-N-acetylglucosamine (UDP-GlcNAc). The C-terminal domain catalyzes the transfer of acetyl group from acetyl coenzyme A to glucosamine-1-phosphate (GlcN-1-P) to produce N-acetylglucosamine-1-phosphate (GlcNAc-1-P), which is converted into UDP-GlcNAc by the transfer of uridine 5-monophosphate (from uridine 5-triphosphate), a reaction catalyzed by the N-terminal domain.
  Evidence for the pathway: by sequence model

Sub-pathway: UDP-N-acetyl-alpha-D-glucosamine from N-acetyl-alpha-D-glucosamine 1-phosphate
Step 1 of 1: Bifunctional protein GlmU, gene glmU (HH_0691), UniProt Q7VIB6, EC 2.7.7.23, 2.3.1.157
  alpha-D-glucosamine 1-phosphate + acetyl-CoA = N-acetyl-alpha-D-glucosamine 1-phosphate + CoA + H(+) [RHEA:13725]
  N-acetyl-alpha-D-glucosamine 1-phosphate + UTP + H(+) = UDP-N-acetyl-alpha-D-glucosamine + diphosphate [RHEA:13509]
  Cofactors: Mg(2+)
  Location: Cytoplasm
  Evidence for the pathway: by sequence model

Pathway: UDP-N-acetyl-alpha-D-glucosamine biosynthesis (nucleotide-sugar biosynthesis) in Helicobacter hepaticus (strain ATCC 51449 / 3B1).
